SEED subsystem: Ubiquinone Menaquinone-cytochrome c reductase complexes

Overview:
Quinol (Ubiquinol,menaquinol)-cytochrome c reductase complex (complex III or cytochrome b-c1 complex)is part of the bacterial/mitochondrial respiratory chain.
Reaction: QH(2) + 2 ferricytochrome c = Q + 2 ferrocytochrome c. Type of quinol depends on an organism (Menaquinol is generally present in Bacilli, for example, Ubiquinol in animals, majorety of gram negative bacteria).
The mitochondrial bc1 complex contains 11 subunits; 3 respiratory subunits (cytochrome b, cytochrome c1, Rieske protein), 2 core proteins and 6 low-molecular weight proteins.Fungi and plants bc1 complex contains 5 low-molecular weight proteins
Not all Rieske proteins are included into subsystem, only ones connected by gene clusters to one or more members of the protein cluster. Differentiation of Ubiquinone and Menaquinone related complexes is pretty conditional in cases where no supporting information was found in the literatute and were no strong selective homology was expressed by any of proteins towards a member of those distinguished complexes.